1-decanoylglycerol (cpd40598) in ModelSEED biochemistry

formula C13H26O4, charge 0; SMILES CCCCCCCCCC(=O)OCC(O)CO; InChIKey LKUNXBRZDFMZOK-UHFFFAOYSA-N

Synonyms: 1-monocaprylglycerol; 2,3-dihydroxypropyl decanoate

ChEBI 75547

Consumed in:
- Oleoyl-CoA + 1-decanoylglycerol <=> CoA + 1-decanoyl-2-(9Z-octadecenoyl)-glycerol (rxn50745)
- H2O + 1-decanoylglycerol => H+ + Glycerol + Decanoate (rxn51898)